Pathway figure: The proposed cardioprotective mechanism of mAb A treatment in hearts following a myocardial infarction
Paper: Targeting the glucagon receptor improves cardiac function and enhances insulin sensitivity following a myocardial infarction. Qutuba G. Karwi, et al. Cardiovasc Diabetol. 2019;18:1. PMC6325856, F10
Candidate Homo sapiens genes, from OCR of the figure and alias matching: MTOR, GSK3B, KLF15

Caption: Schematic illustration of the proposed cardioprotective mechanism of mAb A treatment in hearts following a myocardial infarction. Glucagon receptor antagonism increases the insulin signalling pathway and the BCAA catabolic pathway, while inhibiting the mTOR pathway. IRS-1 insulin receptor substrate-1, Akt protein kinase B, GSK-3β glycogen synthase kinase-3 beta, mTOR mammalian target of rapamycin, P70S6K ribosomal protein S6 kinase, AS160 Akt substrate 160, GLUT4 glucose transporter 4, PDH pyruvate dehydrogenase, TAK1 transforming growth factor beta-activated kinase 1, p38 MAPK p38 mitogen-activated protein kinase, KLF15 Krüppel-like factor 15, BCATm mitochondrial branched chain aminotransferase, BCAA branched chain amino acids, TCA tricarboxylic acid, MPC mitochondrial pyruvate carrier. Red arrows indicate the cellular changes following mAb A treatment in post-MI heart
